Organism: Mus musculus
Source: CORUM 5.0

Subunits:
1. Casp1
2. Naip1
3. Nlrc4

Complex: Naip1-Nlrc4 inflammasome